Organism: Mus musculus
Source: CORUM
Purification: cross-linking studies; coimmunoprecipitation
Reference: PMID 11583631

Subunits (2):
- Bid (BH3 interacting domain death agonist): BH3-interacting domain death agonist
- Bcl2l1 (BCL2-like 1): Bcl-2-like protein 1

Complex: tBID-BCL2xL complex
Functions: regulation of programmed cell death; mitochondrial outer membrane
